Organism: Homo sapiens
Source: DisGeNet, disease

Members (3):
1. IKBKB, NCOR1, UGT1A1

Category: Direct Hyperbilirubinemia, Neonatal